# HNRNPF
Organism: Homo sapiens
Identifier: P52597
Protein name: Heterogeneous nuclear ribonucleoprotein F

Regulation collected from pathway and interaction resources:
- ATM (Serine-protein kinase ATM) acts on HNRNPF [SPIKE; PMID 17525332]
- MYC (Myc proto-oncogene protein) activates HNRNPF [SPIKE; PMID 17093053]
- ZFP91 (E3 ubiquitin-protein ligase ZFP91) inhibits HNRNPF [SIGNOR; PMID 29706618]
- FOXP3 (Forkhead box protein P3) regulates transcription of HNRNPF [HTRIdb; PMID 20554955]
- Ubiquitination at Lys185 by ZFP91 [SIGNOR; PMID 29706618]
- Binding partners, no direction known: C1orf94 [HuRI, IntAct; PMID 25416956, 32296183]; DZIP3 [HuRI, IntAct; PMID 25416956, 32296183]; HNRNPH1 [BioGRID, HINT, HPRD, HuRI, IntAct; PMID 34582376, 9858532, 35271311, 32296183]; HNRNPM [HuRI, IntAct, SPIKE; PMID 25416956, 32296183, 16713569]; NCBP1 [HINT, HPRD, SPIKE; PMID 32960270, 9111328, 16713569]; NCBP2 [HINT, HPRD, SPIKE; PMID 32960270, 9111328, 16713569]; NDRG1 [HPRD, SPIKE; PMID 17220478, 17145710]; POLR2A [HPRD, SPIKE; PMID 10620016, 16713569]; RBFOX2 [HuRI, IntAct; PMID 22365833, 25416956]; TLE5 [HuRI, InnateDB; PMID 25416956]

Intercellular roles and location: intracellular